Organism: Shewanella baltica (strain OS185)

Sub-pathway: L-tryptophan from chorismate
Step 2 of 5: Anthranilate phosphoribosyltransferase, gene trpD (Shew185_2724), UniProt A6WPW9, EC 2.4.2.18
  N-(5-phospho-beta-D-ribosyl)anthranilate + diphosphate = 5-phospho-alpha-D-ribose 1-diphosphate + anthranilate [RHEA:11768]
  Cofactors: Mg(2+)
  Evidence for the pathway: by sequence model
Step 5 of 5: Tryptophan synthase alpha chain, gene trpA (Shew185_2727), UniProt A6WPX2, EC 4.2.1.20
  (1S,2R)-1-C-(indol-3-yl)glycerol 3-phosphate + L-serine = D-glyceraldehyde 3-phosphate + L-tryptophan + H2O [RHEA:10532]
  Function: The alpha subunit is responsible for the aldol cleavage of indoleglycerol phosphate to indole and glyceraldehyde 3-phosphate.
  Evidence for the pathway: by sequence model
Step 5 of 5: Tryptophan synthase beta chain, gene trpB (Shew185_2726), UniProt A6WPX1, EC 4.2.1.20
  (1S,2R)-1-C-(indol-3-yl)glycerol 3-phosphate + L-serine = D-glyceraldehyde 3-phosphate + L-tryptophan + H2O [RHEA:10532]
  Cofactors: pyridoxal 5'-phosphate
  Function: The beta subunit is responsible for the synthesis of L-tryptophan from indole and L-serine.
  Evidence for the pathway: by sequence model

Pathway: L-tryptophan biosynthesis (amino-acid biosynthesis) in Shewanella baltica (strain OS185).
